Reaction: UDP + a beta-D-Galf-(1->5)-beta-D-galactofuranoside = UDP-alpha-D-galactofuranose + a beta-D-galactofuranoside
Not balanced or not checked.
Compounds:
- UDP (MNXM1102128; chebi:58223), C9H11N2O12P2, charge -3, SMILES O=C1C=CN([C@@H]2O[C@H](COP(=O)([O-])OP(=O)([O-])[O-])[C@@H](O)[C@H]2O)C(=O)N1
- a beta-D-Galf-(1->5)-beta-D-galactofuranoside (MNXM1561402; chebi:231866), C12H21O11*, charge 0, SMILES [*]O[C@@H]1O[C@@H]([C@@H](CO)O[C@@H]2O[C@@H]([C@H](O)CO)[C@H](O)[C@H]2O)[C@H](O)[C@H]1O
- UDP-alpha-D-galactofuranose (MNXM1102185; chebi:66915), C15H22N2O17P2, charge -2, SMILES O=C1C=CN([C@@H]2O[C@H](COP(=O)([O-])OP(=O)([O-])O[C@H]3O[C@@H]([C@H](O)CO)[C@H](O)[C@H]3O)[C@@H](O)[C@H]2O)C(=O)N1
- a beta-D-galactofuranoside (MNXM1561401; chebi:231865), C6H11O6*, charge 0, SMILES [*]O[C@@H]1O[C@@H]([C@H](O)CO)[C@H](O)[C@H]1O

The same reaction in each source database:
- Rhea: a beta-D-galactofuranoside + UDP-alpha-D-galactofuranose = a beta-D-Galf-(1->5)-beta-D-galactofuranoside + UDP + H(+)

Names: beta-galactofuranoside beta-1,5-galactofuranosyltransferase
EC numbers: 2.4.1.398 (beta-galactofuranoside beta-1,5-galactofuranosyltransferase)
Source identifiers: Rhea 81363
MetaNetX MNXR203342
